Rspo4
Organism: Mus musculus
Protein name: R-spondin-4

Receptors in cell-cell communication lists:
- Lgr4 (Leucine-rich repeat-containing G protein-coupled receptor 4): listed by Baccin 2020, Cain 2020, CellTalkDB, ConnectomeDB2025, NicheNet v1, OmniPath ligrecextra, Skelly 2018; inferred from the human pair; stimulation; secreted ligand; curators' verdict: not expressed; PMID 21693646, 21727895, 24050775, 25504990, 29752411
- Lgr5 (Leucine-rich repeat-containing G protein-coupled receptor 5): listed by Baccin 2020, Cain 2020, CellTalkDB, ConnectomeDB2025, NicheNet v1, OmniPath ligrecextra, Skelly 2018; inferred from the human pair; stimulation; secreted ligand; curators' verdict: not expressed; PMID 21693646, 21727895
- Lgr6 (Leucine-rich repeat-containing G protein-coupled receptor 6): listed by Baccin 2020, Cain 2020, CellTalkDB, ConnectomeDB2025, LIANA mouse consensus, NicheNet v1, Skelly 2018; inferred from the human pair; secreted ligand; curators' verdict: not expressed; PMID 21727895, 21693646
- Lgr4+Lrp5: listed by LIANA mouse consensus
- Lgr4+Lrp6: listed by LIANA mouse consensus
- Lgr5+Lrp5: listed by LIANA mouse consensus
- Lgr5+Lrp6: listed by LIANA mouse consensus
- Lrp6 (Low-density lipoprotein receptor-related protein 6): listed by Yuzwa 2016
- Q8BQD1: listed by OmniPath ligrecextra; stimulation
- Rnf43 (E3 ubiquitin-protein ligase RNF43): listed by LIANA mouse consensus
- Wnt1 (Proto-oncogene Wnt-1): listed by OmniPath ligrecextra; stimulation
- Wnt10a (Protein Wnt-10a): listed by OmniPath ligrecextra; stimulation
- Wnt10b (Protein Wnt-10b): listed by OmniPath ligrecextra; stimulation
- Wnt16 (Protein Wnt-16): listed by OmniPath ligrecextra; stimulation
- Wnt2 (Protein Wnt-2): listed by OmniPath ligrecextra; stimulation
- Wnt2b (Protein Wnt-2b): listed by OmniPath ligrecextra; stimulation
- Wnt3 (Proto-oncogene Wnt-3): listed by OmniPath ligrecextra; stimulation
- Wnt3a (Protein Wnt-3a): listed by OmniPath ligrecextra; stimulation
- Wnt4 (Protein Wnt-4): listed by OmniPath ligrecextra; stimulation
- Wnt6 (Protein Wnt-6): listed by OmniPath ligrecextra; stimulation
- Wnt7a (Protein Wnt-7a): listed by OmniPath ligrecextra; stimulation
- Wnt7b (Protein Wnt-7b): listed by OmniPath ligrecextra; stimulation
- Wnt8a (Protein Wnt-8a): listed by OmniPath ligrecextra; stimulation
- Wnt9a (Protein Wnt-9a): listed by OmniPath ligrecextra; stimulation
- Wnt9b (Protein Wnt-9b): listed by OmniPath ligrecextra; stimulation
- Znrf3 (E3 ubiquitin-protein ligase ZNRF3): listed by LIANA mouse consensus